RHEA:67236: mycophenolyl-CoA + propanoyl-CoA = (6E)-8-(4-hydroxy-6-methoxy-7-methyl-3-oxo-1,3-dihydro-2-benzofuran-5-yl)-3-oxo-2,6-dimethyloct-6-enoyl-CoA + CoA

Left side:
- mycophenolyl-CoA [mycophenolyl-CoA(4−)]: CHEBI:167447; formula C38H50N7O21P3S, charge -4; SMILES COc1c(C)c2c(c(O)c1C/C=C(\C)CCC(=O)SCCNC(=O)CCNC(=O)[C@H](O)C(C)(C)COP(=O)([O-])OP(=O)([O-])OC[C@H]1O[C@@H](n3cnc4c(N)ncnc43)[C@H](O)[C@@H]1OP(=O)([O-])[O-])C(=O)OC2
- propanoyl-CoA [propionyl-CoA(4−)]: CHEBI:57392; formula C24H36N7O17P3S, charge -4; SMILES CCC(=O)SCCNC(=O)CCNC(=O)[C@H](O)C(C)(C)COP(=O)([O-])OP(=O)([O-])OC[C@H]1O[C@@H](n2cnc3c(N)ncnc32)[C@H](O)[C@@H]1OP(=O)([O-])[O-]
Right side:
- (6E)-8-(4-hydroxy-6-methoxy-7-methyl-3-oxo-1,3-dihydro-2-benzofuran-5-yl)-3-oxo-2,6-dimethyloct-6-enoyl-CoA [4-[3-oxo-2,6-dimethyl-(6E)-octenoyl-CoA]-5-O-methyl-3-hydroxy-6-methyl-phthalide(4−)]: CHEBI:167867; formula C41H54N7O22P3S, charge -4; SMILES COc1c(C)c2c(c(O)c1C/C=C(\C)CCC(=O)C(C)C(=O)SCCNC(=O)CCNC(=O)[C@H](O)C(C)(C)COP(=O)([O-])OP(=O)([O-])OC[C@H]1O[C@@H](n3cnc4c(N)ncnc43)[C@H](O)[C@@H]1OP(=O)([O-])[O-])C(=O)OC2
- CoA [coenzyme A(4−)]: CHEBI:57287; formula C21H32N7O16P3S, charge -4; SMILES CC(C)(COP(=O)([O-])OP(=O)([O-])OC[C@H]1O[C@@H](n2cnc3c(N)ncnc32)[C@H](O)[C@@H]1OP(=O)([O-])[O-])[C@@H](O)C(=O)NCCC(=O)NCCS
Reaction SMILES (left to right): COC1=C(C/C=C(\C)CCC(=O)SCCNC(=O)CCNC(=O)[C@H](O)C(C)(C)COP(=O)([O-])OP(=O)([O-])OC[C@H]2O[C@@H](N3C=NC4=C3N=CN=C4N)[C@H](O)[C@@H]2OP(=O)([O-])[O-])C(O)=C2C(=O)OCC2=C1C.CCC(=O)SCCNC(=O)CCNC(=O)[C@H](O)C(C)(C)COP(=O)([O-])OP(=O)([O-])OC[C@H]1O[C@@H](N2C=NC3=C2N=CN=C3N)[C@H](O)[C@@H]1OP(=O)([O-])[O-]>>COC1=C(C/C=C(\C)CCC(=O)C(C)C(=O)SCCNC(=O)CCNC(=O)[C@H](O)C(C)(C)COP(=O)([O-])OP(=O)([O-])OC[C@H]2O[C@@H](N3C=NC4=C3N=CN=C4N)[C@H](O)[C@@H]2OP(=O)([O-])[O-])C(O)=C2C(=O)OCC2=C1C.CC(C)(COP(=O)([O-])OP(=O)([O-])OC[C@H]1O[C@@H](N2C=NC3=C2N=CN=C3N)[C@H](O)[C@@H]1OP(=O)([O-])[O-])[C@@H](O)C(=O)NCCC(=O)NCCS
Status: approved, chemically balanced.

Literature: PMID:31209052
